Organism: Sus scrofa (Pig)

Sub-pathway: glycine from L-threonine
Step 1 of 2: L-threonine 3-dehydrogenase, mitochondrial, gene TDH, UniProt Q8MIR0, EC 1.1.1.103
  L-threonine + NAD(+) = (2S)-2-amino-3-oxobutanoate + NADH + H(+) [RHEA:13161] PMID:7827500
  Location: Mitochondrion
  Function: Catalyzes the NAD(+)-dependent oxidation of L-threonine to 2-amino-3-ketobutyrate, mediating L-threonine catabolism.
  Evidence for the pathway: curator inference (PMID:7827500)

Pathway: L-threonine degradation via oxydo-reductase pathway (amino-acid degradation) in Sus scrofa (Pig).
